Relations of Homo sapiens SPAG16 in Comparative Toxicogenomics Database, through Pathway Commons
This database curates links between chemicals and genes. Its gene-to-gene pairs are inferred by rule, often only because both genes are linked to the same chemical, so the cited papers may not show a direct effect.

SPAG16 has its expression controlled by TP53 [PMID 19946333].
SPAG16 has its state changed by CXCL8 [PMID 25435355, 28238931]; HSPA1A [PMID 25435355, 31730894].
SPAG16 is affected by (-)-epigallocatechin 3-gallate [PMID 22079256]; 17beta-estradiol [PMID 22574217, 23019147]; CGP 52608 [PMID 28238834]; S-(1,2-dichlorovinyl)-L-cysteine [PMID 35811015]; acrylamide [PMID 32763439]; aflatoxin B1 [PMID 27153756, 30157460]; aflatoxin M1 [PMID 30928695]; arsenite(3-) [PMID 23974009]; benzo[a]pyrene [PMID 25435355, 27901495]; benzo[e]pyrene [PMID 30157460]; cisplatin [PMID 27392435]; copper(II) sulfate [PMID 19549813]; cyclosporin A [PMID 25562108]; cytarabine [PMID 21198554]; dicrotophos [PMID 28302478]; genistein [PMID 23019147]; methapyrilene [PMID 30157460]; paracetamol [PMID 26690555]; phenobarbital [PMID 19159669]; potassium chromate [PMID 22079256]; quercetin [PMID 21632981].
SPAG16 is in a complex with RORA.